Carbon Tetrachloride (part 2 of 2)
Homo sapiens, Comparative Toxicogenomics Database, MeSH D002251

- MAOA protein affects the reaction [[Carbon Tetrachloride results in increased apoptotic process] which results in decreased expression of BCL2 protein], in Liver, Cell Line (PMID 35202708)
- MAOA protein affects the reaction [[Carbon Tetrachloride results in increased apoptotic process] which results in increased cleavage of CASP3 protein], in Liver, Cell Line (PMID 35202708)
- MAOA protein affects the reaction [[Carbon Tetrachloride results in increased apoptotic process] which results in increased cleavage of CASP9 protein], in Liver, Cell Line (PMID 35202708)
- MAOA protein affects the reaction [[Carbon Tetrachloride results in increased apoptotic process] which results in increased expression of BAX protein], in Liver, Cell Line (PMID 35202708)
- MitoTEMPO inhibits the reaction [Carbon Tetrachloride results in increased apoptotic process], in Liver, Cell Line (PMID 35202708)
- sarpogrelate inhibits the reaction [Carbon Tetrachloride results in increased apoptotic process], in Liver, Cell Line (PMID 35202708)
- sarpogrelate inhibits the reaction [[Carbon Tetrachloride results in increased apoptotic process] which results in decreased expression of BCL2 protein], in Liver, Cell Line (PMID 35202708)
- sarpogrelate inhibits the reaction [[Carbon Tetrachloride results in increased apoptotic process] which results in increased cleavage of CASP3 protein], in Liver, Cell Line (PMID 35202708)
- sarpogrelate inhibits the reaction [[Carbon Tetrachloride results in increased apoptotic process] which results in increased cleavage of CASP9 protein], in Liver, Cell Line (PMID 35202708)
- sarpogrelate inhibits the reaction [[Carbon Tetrachloride results in increased apoptotic process] which results in increased expression of BAX protein], in Liver, Cell Line (PMID 35202708)
- sarpogrelate promotes the reaction [Clorgyline inhibits the reaction [Carbon Tetrachloride results in increased apoptotic process]], in Liver, Cell Line (PMID 35202708)
- sarpogrelate promotes the reaction [Clorgyline inhibits the reaction [[Carbon Tetrachloride results in increased apoptotic process] which results in decreased expression of BCL2 protein]], in Liver, Cell Line (PMID 35202708)
- sarpogrelate promotes the reaction [Clorgyline inhibits the reaction [[Carbon Tetrachloride results in increased apoptotic process] which results in increased cleavage of CASP3 protein]], in Liver, Cell Line (PMID 35202708)
- sarpogrelate promotes the reaction [Clorgyline inhibits the reaction [[Carbon Tetrachloride results in increased apoptotic process] which results in increased cleavage of CASP9 protein]], in Liver, Cell Line (PMID 35202708)
- sarpogrelate promotes the reaction [Clorgyline inhibits the reaction [[Carbon Tetrachloride results in increased apoptotic process] which results in increased expression of BAX protein]], in Liver, Cell Line (PMID 35202708)
- Carbidopa inhibits the reaction [[Carbon Tetrachloride affects ATP metabolic process] which results in decreased abundance of Adenosine Triphosphate], in Liver, Cell Line, Intracellular Space (PMID 35202708)
- Carbidopa promotes the reaction [sarpogrelate inhibits the reaction [[Carbon Tetrachloride affects ATP metabolic process] which results in decreased abundance of Adenosine Triphosphate]], in Liver, Cell Line, Intracellular Space (PMID 35202708)
- Carbon Tetrachloride affects ATP metabolic process, in Liver, Cell Line, Intracellular Space (PMID 35202708)
- [Carbon Tetrachloride affects ATP metabolic process] which results in decreased abundance of Adenosine Triphosphate, in Liver, Cell Line, Intracellular Space (PMID 35202708)
- MAOA protein affects the reaction [[Carbon Tetrachloride affects ATP metabolic process] which results in decreased abundance of Adenosine Triphosphate], in Liver, Cell Line, Intracellular Space (PMID 35202708)
- MitoTEMPO inhibits the reaction [[Carbon Tetrachloride affects ATP metabolic process] which results in decreased abundance of Adenosine Triphosphate], in Liver, Cell Line, Intracellular Space (PMID 35202708)
- sarpogrelate inhibits the reaction [[Carbon Tetrachloride affects ATP metabolic process] which results in decreased abundance of Adenosine Triphosphate], in Liver, Cell Line, Intracellular Space (PMID 35202708)
- sarpogrelate promotes the reaction [Carbidopa inhibits the reaction [[Carbon Tetrachloride affects ATP metabolic process] which results in decreased abundance of Adenosine Triphosphate]], in Liver, Cell Line, Intracellular Space (PMID 35202708)
- Carbon Tetrachloride results in increased cell death, in Liver, Cell Line (PMID 25881548)
- Quercetin inhibits the reaction [Carbon Tetrachloride results in increased cell death], in Liver, Cell Line (PMID 25881548)
- Carbon Tetrachloride results in decreased cell population proliferation, in Hep G2 Cells (PMID 24530446)
- AADAC protein inhibits the reaction [[Carbon Tetrachloride affects cellular iron ion homeostasis] which results in increased abundance of Iron], in Liver, Cell Line, Tumor (PMID 39367970)
- Carbon Tetrachloride affects cellular iron ion homeostasis, in Liver, Cell Line, Tumor (PMID 39367970)
- [Carbon Tetrachloride affects cellular iron ion homeostasis] which results in increased abundance of Iron, in Liver, Cell Line, Tumor (PMID 39367970)
- Carbidopa inhibits the reaction [Carbon Tetrachloride results in decreased cellular metabolic process], in Liver, Cell Line (PMID 35202708)
- Carbon Tetrachloride results in decreased cellular metabolic process, in Liver, Cell Line (PMID 32234387, 35202708)
- Clorgyline inhibits the reaction [Carbon Tetrachloride results in decreased cellular metabolic process], in Liver, Cell Line (PMID 35202708)
- MitoTEMPO inhibits the reaction [Carbon Tetrachloride results in decreased cellular metabolic process], in Liver, Cell Line (PMID 35202708)
- sarpogrelate inhibits the reaction [Carbon Tetrachloride results in decreased cellular metabolic process], in Liver, Cell Line (PMID 35202708)
- Carbidopa inhibits the reaction [[Carbon Tetrachloride affects hydrogen peroxide metabolic process] which results in increased abundance of Hydrogen Peroxide], in Liver, Cell Line (PMID 35202708)
- Carbidopa promotes the reaction [sarpogrelate inhibits the reaction [[Carbon Tetrachloride affects hydrogen peroxide metabolic process] which results in increased abundance of Hydrogen Peroxide]], in Liver, Cell Line (PMID 35202708)
- Carbon Tetrachloride affects hydrogen peroxide metabolic process, in Liver, Cell Line (PMID 35202708)
- [Carbon Tetrachloride affects hydrogen peroxide metabolic process] which results in increased abundance of Hydrogen Peroxide, in Liver, Cell Line (PMID 35202708)
- Clorgyline inhibits the reaction [[Carbon Tetrachloride affects hydrogen peroxide metabolic process] which results in increased abundance of Hydrogen Peroxide], in Liver, Cell Line (PMID 35202708)
- Clorgyline promotes the reaction [sarpogrelate inhibits the reaction [[Carbon Tetrachloride affects hydrogen peroxide metabolic process] which results in increased abundance of Hydrogen Peroxide]], in Liver, Cell Line (PMID 35202708)
- MAOA protein affects the reaction [[Carbon Tetrachloride affects hydrogen peroxide metabolic process] which results in increased abundance of Hydrogen Peroxide], in Liver, Cell Line (PMID 35202708)
- MitoTEMPO inhibits the reaction [[Carbon Tetrachloride affects hydrogen peroxide metabolic process] which results in increased abundance of Hydrogen Peroxide], in Liver, Cell Line, Intracellular Space (PMID 35202708)
- MitoTEMPO inhibits the reaction [[Carbon Tetrachloride affects hydrogen peroxide metabolic process] which results in increased abundance of Hydrogen Peroxide], in Liver, Cell Line (PMID 35202708)
- sarpogrelate inhibits the reaction [[Carbon Tetrachloride affects hydrogen peroxide metabolic process] which results in increased abundance of Hydrogen Peroxide], in Liver, Cell Line (PMID 35202708)
- sarpogrelate promotes the reaction [Carbidopa inhibits the reaction [[Carbon Tetrachloride affects hydrogen peroxide metabolic process] which results in increased abundance of Hydrogen Peroxide]], in Liver, Cell Line (PMID 35202708)
- sarpogrelate promotes the reaction [Clorgyline inhibits the reaction [[Carbon Tetrachloride affects hydrogen peroxide metabolic process] which results in increased abundance of Hydrogen Peroxide]], in Liver, Cell Line (PMID 35202708)
- [Carbon Tetrachloride affects regulation of intracellular pH] which results in increased intracellular pH elevation, in Liver, Cell Line, Mitochondria (PMID 35202708)
- Clorgyline inhibits the reaction [[Carbon Tetrachloride affects regulation of intracellular pH] which results in increased intracellular pH elevation], in Liver, Cell Line, Mitochondria (PMID 35202708)
- Clorgyline promotes the reaction [sarpogrelate inhibits the reaction [[Carbon Tetrachloride affects regulation of intracellular pH] which results in increased intracellular pH elevation]], in Liver, Cell Line, Mitochondria (PMID 35202708)
- sarpogrelate inhibits the reaction [[Carbon Tetrachloride affects regulation of intracellular pH] which results in increased intracellular pH elevation], in Liver, Cell Line, Mitochondria (PMID 35202708)
- sarpogrelate promotes the reaction [Clorgyline inhibits the reaction [[Carbon Tetrachloride affects regulation of intracellular pH] which results in increased intracellular pH elevation]], in Liver, Cell Line, Mitochondria (PMID 35202708)
- [Carbon Tetrachloride affects regulation of intracellular pH] which results in increased intracellular pH reduction, in Liver, Cell Line, Cytoplasm (PMID 35202708)
- [Carbon Tetrachloride affects regulation of intracellular pH] which results in increased intracellular pH reduction, in Liver, Cell Line, Cell Nucleus (PMID 35202708)
- Clorgyline inhibits the reaction [[Carbon Tetrachloride affects regulation of intracellular pH] which results in increased intracellular pH reduction], in Liver, Cell Line, Cytoplasm (PMID 35202708)
- Clorgyline inhibits the reaction [[Carbon Tetrachloride affects regulation of intracellular pH] which results in increased intracellular pH reduction], in Liver, Cell Line, Cell Nucleus (PMID 35202708)
- Clorgyline promotes the reaction [sarpogrelate inhibits the reaction [[Carbon Tetrachloride affects regulation of intracellular pH] which results in increased intracellular pH reduction]], in Liver, Cell Line, Cytoplasm (PMID 35202708)
- Clorgyline promotes the reaction [sarpogrelate inhibits the reaction [[Carbon Tetrachloride affects regulation of intracellular pH] which results in increased intracellular pH reduction]], in Liver, Cell Line, Cell Nucleus (PMID 35202708)
- sarpogrelate inhibits the reaction [[Carbon Tetrachloride affects regulation of intracellular pH] which results in increased intracellular pH reduction], in Liver, Cell Line, Cytoplasm (PMID 35202708)
- sarpogrelate inhibits the reaction [[Carbon Tetrachloride affects regulation of intracellular pH] which results in increased intracellular pH reduction], in Liver, Cell Line, Cell Nucleus (PMID 35202708)
- sarpogrelate promotes the reaction [Clorgyline inhibits the reaction [[Carbon Tetrachloride affects regulation of intracellular pH] which results in increased intracellular pH reduction]], in Liver, Cell Line, Cytoplasm (PMID 35202708)
- sarpogrelate promotes the reaction [Clorgyline inhibits the reaction [[Carbon Tetrachloride affects regulation of intracellular pH] which results in increased intracellular pH reduction]], in Liver, Cell Line, Cell Nucleus (PMID 35202708)
- Carbon Tetrachloride results in increased lipid oxidation, in Hepatic Stellate Cells, Cell Line (PMID 25451574)
- sauchinone inhibits the reaction [Carbon Tetrachloride results in increased lipid oxidation], in Hepatic Stellate Cells, Cell Line (PMID 25451574)
- IL6 protein inhibits the reaction [Carbon Tetrachloride results in increased membrane lipid catabolic process], in Liver (PMID 7532385)
- TNF protein inhibits the reaction [Carbon Tetrachloride results in increased membrane lipid catabolic process], in Liver (PMID 7532385)
- Carbon Tetrachloride results in increased mitochondrial depolarization, in Liver, Cell Line, Mitochondria (PMID 35202708)
- Clorgyline inhibits the reaction [Carbon Tetrachloride results in increased mitochondrial depolarization], in Liver, Cell Line, Mitochondria (PMID 35202708)
- Clorgyline promotes the reaction [sarpogrelate inhibits the reaction [Carbon Tetrachloride results in increased mitochondrial depolarization]], in Liver, Cell Line, Mitochondria (PMID 35202708)
- MitoTEMPO inhibits the reaction [Carbon Tetrachloride results in increased mitochondrial depolarization], in Liver, Cell Line, Mitochondria (PMID 35202708)
- sarpogrelate inhibits the reaction [Carbon Tetrachloride results in increased mitochondrial depolarization], in Liver, Cell Line, Mitochondria (PMID 35202708)
- sarpogrelate promotes the reaction [Clorgyline inhibits the reaction [Carbon Tetrachloride results in increased mitochondrial depolarization]], in Liver, Cell Line, Mitochondria (PMID 35202708)
- Carbon Tetrachloride affects mitochondrion organization, in Liver, Cell Line, Mitochondria (PMID 35202708)
- Clorgyline inhibits the reaction [Carbon Tetrachloride affects mitochondrion organization], in Liver, Cell Line, Mitochondria (PMID 35202708)
- Clorgyline promotes the reaction [sarpogrelate inhibits the reaction [Carbon Tetrachloride affects mitochondrion organization]], in Liver, Cell Line, Mitochondria (PMID 35202708)
- MitoTEMPO inhibits the reaction [Carbon Tetrachloride affects mitochondrion organization], in Liver, Cell Line, Mitochondria (PMID 35202708)
- sarpogrelate inhibits the reaction [Carbon Tetrachloride affects mitochondrion organization], in Liver, Cell Line, Mitochondria (PMID 35202708)
- sarpogrelate promotes the reaction [Clorgyline inhibits the reaction [Carbon Tetrachloride affects mitochondrion organization]], in Liver, Cell Line, Mitochondria (PMID 35202708)
- Carbon Tetrachloride results in increased protein oxidation, in Hepatic Stellate Cells, Cell Line (PMID 25451574)
- sauchinone inhibits the reaction [Carbon Tetrachloride results in increased protein oxidation], in Hepatic Stellate Cells, Cell Line (PMID 25451574)
- Carbon Tetrachloride results in increased reactive oxygen species biosynthetic process, in Hep G2 Cells (PMID 36526012)
- Carbidopa inhibits the reaction [[Carbon Tetrachloride affects reactive oxygen species metabolic process] which results in increased abundance of Reactive Oxygen Species], in Liver, Cell Line, Intracellular Space (PMID 35202708)
- Carbidopa promotes the reaction [sarpogrelate inhibits the reaction [[Carbon Tetrachloride affects reactive oxygen species metabolic process] which results in increased abundance of Reactive Oxygen Species]], in Liver, Cell Line, Intracellular Space (PMID 35202708)
- Carbon Tetrachloride affects reactive oxygen species metabolic process, in Liver, Cell Line, Intracellular Space, Mitochondria (PMID 35202708)
- [Carbon Tetrachloride affects reactive oxygen species metabolic process] which results in increased abundance of Reactive Oxygen Species, in Liver, Cell Line, Intracellular Space, Mitochondria (PMID 35202708)
- Carbon Tetrachloride results in increased reactive oxygen species metabolic process, in Hep G2 Cells (PMID 24530446)
- Clorgyline inhibits the reaction [[Carbon Tetrachloride affects reactive oxygen species metabolic process] which results in increased abundance of Reactive Oxygen Species], in Liver, Cell Line, Intracellular Space (PMID 35202708)
- Clorgyline promotes the reaction [sarpogrelate inhibits the reaction [[Carbon Tetrachloride affects reactive oxygen species metabolic process] which results in increased abundance of Reactive Oxygen Species]], in Liver, Cell Line, Intracellular Space (PMID 35202708)
- neohesperidin dihydrochalcone inhibits the reaction [Carbon Tetrachloride results in increased reactive oxygen species metabolic process], in Hep G2 Cells (PMID 24530446)
- sarpogrelate inhibits the reaction [[Carbon Tetrachloride affects reactive oxygen species metabolic process] which results in increased abundance of Reactive Oxygen Species], in Liver, Cell Line, Intracellular Space (PMID 35202708)
- sarpogrelate promotes the reaction [Carbidopa inhibits the reaction [[Carbon Tetrachloride affects reactive oxygen species metabolic process] which results in increased abundance of Reactive Oxygen Species]], in Liver, Cell Line, Intracellular Space (PMID 35202708)
- sarpogrelate promotes the reaction [Clorgyline inhibits the reaction [[Carbon Tetrachloride affects reactive oxygen species metabolic process] which results in increased abundance of Reactive Oxygen Species]], in Liver, Cell Line, Intracellular Space (PMID 35202708)
- Carbon Tetrachloride affects regulation of intracellular pH, in Liver, Cell Line, Intracellular Space (PMID 35202708)
- Carbidopa inhibits the reaction [[Carbon Tetrachloride affects serotonin metabolic process] which results in increased abundance of Serotonin], in Liver, Cell Line, Intracellular Space (PMID 35202708)
- Carbon Tetrachloride affects serotonin metabolic process, in Liver, Cell Line, Intracellular Space (PMID 35202708)
- [Carbon Tetrachloride affects serotonin metabolic process] which results in increased abundance of Serotonin, in Liver, Cell Line, Intracellular Space (PMID 35202708)
- Clorgyline promotes the reaction [[Carbon Tetrachloride affects serotonin metabolic process] which results in increased abundance of Serotonin], in Liver, Cell Line, Intracellular Space (PMID 35202708)
- sarpogrelate inhibits the reaction [[Carbon Tetrachloride affects serotonin metabolic process] which results in increased abundance of Serotonin], in Liver, Cell Line, Intracellular Space (PMID 35202708)
